Reaction: 1-Phosphatidyl-1D-myo-inositol3-phosphate(plasmodium,C16:0,C18:1) (MNXM1093644) + ADP (MNXM40333) = Phosphatidyl inositol(plasmodium,C16:0,C18:1) (MNXM1093684) + ATP (MNXM3)
Not balanced or not checked.
Compounds:
- 1-Phosphatidyl-1D-myo-inositol3-phosphate(plasmodium,C16:0,C18:1) (MNXM1093644; biggM:pail3p_pf_16_0_18_1)
- ADP (MNXM40333; chebi:456216), C10H12N5O10P2, charge -3, SMILES NC1=NC=NC2=C1N=CN2[C@@H]1O[C@H](COP(=O)([O-])OP(=O)([O-])[O-])[C@@H](O)[C@H]1O
- Phosphatidyl inositol(plasmodium,C16:0,C18:1) (MNXM1093684; biggM:pail_pf_16_0_18_1)
- ATP (MNXM3; chebi:30616), C10H12N5O13P3, charge -4, SMILES NC1=NC=NC2=C1N=CN2[C@@H]1O[C@H](COP(=O)([O-])OP(=O)([O-])OP(=O)([O-])[O-])[C@@H](O)[C@H]1O

The same reaction in each source database:
- BiGG: ADP C10H12N5O10P2 + H+ + 1-Phosphatidyl-1D-myo-inositol3-phosphate(plasmodium,C16:0,C18:1) = ATP C10H12N5O13P3 + Phosphatidyl inositol(plasmodium,C16:0,C18:1)

Names: Phosphatidyl inositol3-kinase(C16:0,C18:1)

Source identifiers: BiGG PIK3_16_0_18_1
MetaNetX MNXR160745
